UNC13B (unc-13 homolog B (C. elegans))
Signalling relations curated in SPIKE. Organism: Homo sapiens.

Interacts with: TOE1 (IP) [PMID 16169070]